Reaction: ATP:cytidine 5'-phosphotransferase
KEGG reaction R00513

## Equation
ATP + Cytidine <=> ADP + CMP

## Compounds
- ATP (C00002, C10H16N5O13P3)
- ADP (C00008, C10H15N5O10P2)
- CMP (C00055, C9H14N3O8P)
- Cytidine (C00475, C9H13N3O5)

## Substrate-product pairs
- ATP / ADP (RC00002)
- CMP / Cytidine (RC00017)

## Pathways
- Pyrimidine metabolism (map00240)
- Metabolic pathways (map01100)
- Nucleotide metabolism (map01232)

## Enzymes
- cytidine kinase (EC 2.7.1.213)
- uridine/cytidine kinase (EC 2.7.1.48)

## Orthologs
- uridine kinase (udk, UCK, K00876): human UCKL1, UCK2, UCK1; budding yeast DAS2, URK1; Arabidopsis AT1G26190, UKL3, AT1G73980, UKL2, UKL5, UKL4, UK/UPRT1; E. coli udk
- cytidine kinase (K21057)
- nucleoside kinase (K22026)

## Cross-references
- RHEA: 24677
